Machine Learning Approach to Differentiate Two Specific Breast Cancer Subtypes Using Androgen Receptor Pathway Genes
A Machine Learning Approach to Differentiate Two Specific Breast Cancer Subtypes Using Androgen Receptor Pathway Genes. Taobo Hu, et al. Technol Cancer Res Treat. 2021;20:15330338211027900. PMC8226237, F3

Visualization of 2 representative trees with the maximum and minimum nodes generated by random forest. The tree with maximum nodes used SPDEF gene expression value as the root node and the expression of other 9 genes as internal nodes, making the total nodes number to be 21. It was a 2-class split for each root and internal node which was determined by the gene expression value of the specific gene in the node. The cutoff value for the binary split in each node was calculated automatically (A). The tree with minimum nodes used the expression of the RUNX2 gene as the single root and internal node, generating 2 leaf nodes.

Automatic matches of the figure's words to Homo sapiens gene names (unchecked): TRIM68, NONO, XRCC6, RUNX2, HSPA4, RANBP9
